Type: protein
Organism: Homo sapiens

Targets:
[this protein] up-regulates ERK1/2 (protein family) (indirect). PMID 21106848
[this protein] up-regulates the activity of SOX4 by binding. PMID 11498591
[this protein] up-regulates the activity of JAK2 by phosphorylation. PMID 7602114

Regulator: IL5RA
Identifier: Q01344
Protein name: Interleukin-5 receptor subunit alpha